Caption: Working model for the acute hypotensive effect of short-chain fatty acid (SCFA) delivery on blood pressure (BP, blood pressure; WT, wild type; KO, knockout). Gpr41 acts to decrease blood pressure in response to SCFA, whereas Olfr78 acts in opposition to increase blood pressure. In WT animals, the hypotensive response of Gpr41 prevails. When Olfr78 is genetically deleted, the hypotensive response is further accentuated as the “brake” on the pathway has been removed. However, when Gpr41 is genetically deleted, the hypotensive response is absent, and instead a slight hypertensive response (presumably mediated by Olfr78) remains.
Paper: Renal and cardiovascular sensory receptors and blood pressure regulation. Jennifer L. Pluznick. Am J Physiol Renal Physiol. 2013 Aug 15;305(4):F439-F444. PMC3891255, F1
Pathway figure: Working model for the acute hypotensive effect of short-chain fatty acid (SCFA) delivery on blood pressure (BP, blood pressure; WT, wild type; KO, knockout)
